MNXR121450: aromatic aldoxime N-monooxygenase

Reaction: (E)-(indol-3-yl)acetaldehyde oxime + glutathione + a reduced flavin + O2 = (Z)-1-(glutathion-S-yl)-N-hydroxy-2-(1H-indol-3-yl)ethan-1-imine + an oxidized flavin + 2 H2O
Not balanced or not checked.
Compounds:
- (E)-(indol-3-yl)acetaldehyde oxime (MNXM1364301; chebi:17545), C10H10N2O, charge 0, SMILES O/N=C/CC1=CNC2=C1C=CC=C2
- glutathione (MNXM490899; chebi:57925), C10H16N3O6S, charge -1, SMILES [NH3+][C@@H](CCC(=O)N[C@@H](CS)C(=O)NCC(=O)[O-])C(=O)[O-]
- a reduced flavin (MNXM728238; chebi:62787), C12H11N4O2*, charge 0, SMILES [*]N1C2=CC(C)=C(C)C=C2NC2=C1NC(=O)NC2=O
- O2 (MNXM735438; chebi:15379), O2, charge 0, SMILES O=O
- (Z)-1-(glutathion-S-yl)-N-hydroxy-2-(1H-indol-3-yl)ethan-1-imine (MNXM1365503; metacycM:CPD-12387), C20H24N5O7S, charge -1, SMILES [NH3+][C@@H](CCC(=O)N[C@@H](CS/C(CC1=CNC2=C1C=CC=C2)=N\O)C(=O)NCC(=O)[O-])C(=O)[O-]
- an oxidized flavin (MNXM729100; chebi:60531), C12H8N4O2*, charge -1, SMILES [*]N1C2=CC(C)=C(C)C=C2N=C2C(=O)[N-]C(=O)N=C21
- H2O (WATER; mnx:WATER), H2O, charge 0, SMILES [H]O[H]
EC numbers: 1.14.14.45 (aromatic aldoxime N-monooxygenase)

The same reaction in each source database:
- MetaCyc RXN-18158: (E)-(indol-3-yl)acetaldehyde oxime + dioxygen + a reduced [NADPH-hemoprotein reductase] + glutathione => (Z)-1-(glutathion-S-yl)-N-hydroxy-2-(1H-indol-3-yl)ethan-1-imine + 2 H2O + an oxidized [NADPH-hemoprotein reductase]
